PFKFB2: pathway-derived functional interactions
Reactome functional interaction network. Organism: Homo sapiens.

- PFKFB2 is acted on by [expression control] HIF1A.